LRRC30 (Homo sapiens): relations recorded in Comparative Toxicogenomics Database

LRRC30 is affected by benzo[a]pyrene [PMID 27901495].